CYP51A1P1 (Homo sapiens): relations recorded in Comparative Toxicogenomics Database

CYP51A1P1 is affected by bisphenol F [PMID 33476716]; cadmium dichloride [PMID 26472689].